# a trans-Δ2-decenoyl-[acp]  (Acyl carrier protein, acpP, UniProt P0A6A8)

Organism: Escherichia coli K-12

## Function
Carrier of the growing fatty acid chain in fatty acid biosynthesis.